SETBP1 (SET binding protein 1)
Signalling relations curated in SPIKE. Organism: Homo sapiens.

- Upstream: MYC inhibits (-) SETBP1 by transcription regulation. MYC putative target genes [Zeller 2006, PMID 17093053]